F19H6.4, Protein F19H6.4 (Caenorhabditis elegans)

Lipid-related gene in the LIPID MAPS Proteome Database (LMP007905). Gene ID 184699. UniProt Q19605.

Synonyms: CELE_F19H6.4
Reactome pathways: Androgen biosynthesis; Metabolism; Metabolism of lipids and lipoproteins; Metabolism of steroid hormones and vitamin D
GO function: 3-oxo-5-alpha-steroid 4-dehydrogenase activity (IEA)
GO process: steroid metabolic process (IEA)
GO component: cytoplasm (IEA); integral component of membrane (IEA)
Domains: 3-oxo-5-alpha-steroid 4-dehydrogenase; 3-oxo-5-alpha-steroid 4-dehydrogenase, C-terminal